MetaCyc pathway: (S,S)-butanediol degradation

1 reaction in ModelSEED biochemistry, ordered through shared intermediates.

1. rxn01686 | (S,S)-butane-2,3-diol:NAD+ oxidoreductase | NAD + (S,S)-2,3-Butanediol <=> NADH + H+ + ACTN | EC 1.1.1.76; dG'0 2.3 +/- 0.9 kcal/mol (openTECR)

Classes: 2,3-Butanediol Degradation; Butanediol Biosynthesis; Alcohol Degradation; Fermentation to Alcohols; ; Generation of Precursor Metabolite and Energy; Degradation/Utilization/Assimilation

Contained in: superpathway of 2,3-butanediol biosynthesis